MNXR161603: Phospholipid: diacylglycerol acyltransferase (14:0/20:5(5Z,8Z,11Z,14Z,17Z)/20:4(5Z,8Z,11Z,14Z))

Reaction: 1,2-Diacyl-sn-glycerol(14:0/20:5(5Z,8Z,11Z,14Z,17Z)) (MNXM1091508) + Phosphatidylcholine(22:6(4Z,7Z,10Z,13Z,16Z,19Z)/20:4(5Z,8Z,11Z,14Z)) (MNXM1093820) = 1-22:6(4Z,7Z,10Z,13Z,16Z,19Z)-2-lysophosphatidylcholine (MNXM1091655) + Triacylglycerol (14:0/20:5(5Z,8Z,11Z,14Z,17Z)/20:4(5Z,8Z,11Z,14Z)) (MNXM1094168)
Not balanced or not checked.

The same reaction in each source database:
- BiGG PLDAGAT_MYRS_EPA_ARA_PC_8_c (Phospholipid: diacylglycerol acyltransferase (14:0/20:5(5Z,8Z,11Z,14Z,17Z)/20:4(5Z,8Z,11Z,14Z))): 1-22:6(4Z,7Z,10Z,13Z,16Z,19Z)-2-lysophosphatidylcholine + Triacylglycerol (14:0/20:5(5Z,8Z,11Z,14Z,17Z)/20:4(5Z,8Z,11Z,14Z)) = 1,2-Diacyl-sn-glycerol(14:0/20:5(5Z,8Z,11Z,14Z,17Z)) + Phosphatidylcholine(22:6(4Z,7Z,10Z,13Z,16Z,19Z)/20:4(5Z,8Z,11Z,14Z))
